Organism: not recorded

## Function
Converts alpha-aldose to the beta-anomer.

## Reactions catalysed
Fructose 6-phosphate + Adenosine triphosphate => Fructose 1,6-bisphosphate + Adenosine diphosphate
Fructose 6-phosphate => Fructose 1,6-bisphosphate

Enzyme or complex: 6-phosphofructokinase, muscle type (Aldose 1-epimerase, Solyc02g087800.2, UniProt K4BBT6)